Organism: Bordetella avium (strain 197N)

Sub-pathway: pyridoxal 5'-phosphate from pyridoxal
Step 1 of 1: Pyridoxine/pyridoxal/pyridoxamine kinase, gene pdxK (BAV1601), UniProt Q2L1P5, EC 2.7.1.35
  pyridoxal + ATP = pyridoxal 5'-phosphate + ADP + H(+) [RHEA:10224]
  pyridoxine + ATP = pyridoxine 5'-phosphate + ADP + H(+) [RHEA:25108]
  pyridoxamine + ATP = pyridoxamine 5'-phosphate + ADP + H(+) [RHEA:25104]
  Cofactors: Mg(2+)
  Evidence for the pathway: by sequence model

Sub-pathway: pyridoxamine 5'-phosphate from pyridoxamine
Step 1 of 1: Pyridoxine/pyridoxal/pyridoxamine kinase, gene pdxK (BAV1601), UniProt Q2L1P5, EC 2.7.1.35
  pyridoxal + ATP = pyridoxal 5'-phosphate + ADP + H(+) [RHEA:10224]
  pyridoxine + ATP = pyridoxine 5'-phosphate + ADP + H(+) [RHEA:25108]
  pyridoxamine + ATP = pyridoxamine 5'-phosphate + ADP + H(+) [RHEA:25104]
  Cofactors: Mg(2+)
  Evidence for the pathway: by sequence model

Sub-pathway: pyridoxal 5'-phosphate from pyridoxamine 5'-phosphate
Step 1 of 1: Pyridoxine/pyridoxamine 5'-phosphate oxidase, gene pdxH (BAV2823), UniProt Q2KVR0, EC 1.4.3.5
  pyridoxamine 5'-phosphate + O2 + H2O = pyridoxal 5'-phosphate + H2O2 + NH4(+) [RHEA:15817]
  pyridoxine 5'-phosphate + O2 = pyridoxal 5'-phosphate + H2O2 [RHEA:15149]
  Cofactors: FMN
  Function: Catalyzes the oxidation of either pyridoxine 5'-phosphate (PNP) or pyridoxamine 5'-phosphate (PMP) into pyridoxal 5'-phosphate (PLP).
  Evidence for the pathway: by sequence model

Sub-pathway: pyridoxine 5'-phosphate from pyridoxine
Step 1 of 1: Pyridoxine/pyridoxal/pyridoxamine kinase, gene pdxK (BAV1601), UniProt Q2L1P5, EC 2.7.1.35
  pyridoxal + ATP = pyridoxal 5'-phosphate + ADP + H(+) [RHEA:10224]
  pyridoxine + ATP = pyridoxine 5'-phosphate + ADP + H(+) [RHEA:25108]
  pyridoxamine + ATP = pyridoxamine 5'-phosphate + ADP + H(+) [RHEA:25104]
  Cofactors: Mg(2+)
  Evidence for the pathway: by sequence model

Sub-pathway: pyridoxal 5'-phosphate from pyridoxine 5'-phosphate
Step 1 of 1: Pyridoxine/pyridoxamine 5'-phosphate oxidase, gene pdxH (BAV2823), UniProt Q2KVR0, EC 1.4.3.5
  pyridoxamine 5'-phosphate + O2 + H2O = pyridoxal 5'-phosphate + H2O2 + NH4(+) [RHEA:15817]
  pyridoxine 5'-phosphate + O2 = pyridoxal 5'-phosphate + H2O2 [RHEA:15149]
  Cofactors: FMN
  Evidence for the pathway: by sequence model

Pathway: pyridoxal 5'-phosphate salvage (cofactor metabolism) in Bordetella avium (strain 197N).
